1-22:0-2-18:3-phosphatidylcholine (cpd25217) in ModelSEED biochemistry

formula C48H90NO8P, charge 0, mass 839.0; SMILES CC/C=C\C/C=C\C/C=C\CCCCCCCC(=O)O[C@H](COC(=O)CCCCCCCCCCCCCCCCCCCCC)COP(=O)([O-])OCC[N+](C)(C)C; InChIKey JYFWSVLYQSTYHE-NOAWTOFZSA-N

Synonyms: 1-docosanoyl-2-(9Z,12Z, 15Z-octadecatrienoyl)-sn-glycero-3-phosphocholine; 22:0-18:3-PC; phosphatidylcholine (1-22:0-2-18:3)

MetaCyc CPD-8380

Formed in:
- H2O [inside] + ATP [inside] + 1-22:0-2-18:3-phosphatidylcholine [inside] => ADP [inside] + Phosphate [inside] + H+ [inside] + 1-22:0-2-18:3-phosphatidylcholine [outside] (rxn18308, EC 3.6.3.1)